Organism: Agathobacter rectalis (strain ATCC 33656 / DSM 3377 / JCM 17463 / KCTC 5835 / VPI 0990) (Eubacterium rectale)

Sub-pathway: UMP from uracil
Step 1 of 1: Uracil phosphoribosyltransferase, gene upp (EUBREC_0114), UniProt C4Z9S1, EC 2.4.2.9
  UMP + diphosphate = 5-phospho-alpha-D-ribose 1-diphosphate + uracil [RHEA:13017]
  Cofactors: Mg(2+)
  Regulation: Allosterically activated by GTP.
  Function: Catalyzes the conversion of uracil and 5-phospho-alpha-D-ribose 1-diphosphate (PRPP) to UMP and diphosphate.
  Evidence for the pathway: by sequence model

Pathway: UMP biosynthesis via salvage pathway (pyrimidine metabolism) in Agathobacter rectalis (strain ATCC 33656 / DSM 3377 / JCM 17463 / KCTC 5835 / VPI 0990) (Eubacterium rectale).
